Organism: Pseudomonas aeruginosa PAO1
Source: PAMDB

## Proteins
probable acid phosphatase (PA0190)

## Metabolites
H2O; phosphate

Pathway: phosphate utilization in cell wall regeneration (PWY-6357)